# C2x-C2y:*-C7x:C2y+C2y-C2y+C2y; O6a-O7x:*-C7x:C6a-C7x
KEGG reaction class RC00990 (atom-type changes at the reaction centre, the different atoms and the matched atoms)

[Substrate-product pairs]
Stipitatate / Stipitatonate

[Reactions]
Stipitatonate + H2O <=> Stipitatate + CO2 (R03739)
